IMP biosynthesis via de novo pathway in Photorhabdus laumondii subsp. laumondii (strain DSM 15139 / CIP 105565 / TT01) (Photorhabdus luminescens subsp. laumondii)

Class: Purine metabolism

Sub-pathway: 5-amino-1-(5-phospho-D-ribosyl)imidazole from N(2)-formyl-N(1)-(5-phospho-D-ribosyl)glycinamide
Step 1 of 2: Phosphoribosylformylglycinamidine synthase, gene purL (plu3317), UniProt Q7N1Z4, EC 6.3.5.3
  N(2)-formyl-N(1)-(5-phospho-beta-D-ribosyl)glycinamide + L-glutamine + ATP + H2O = 2-formamido-N(1)-(5-O-phospho-beta-D-ribosyl)acetamidine + L-glutamate + ADP + phosphate + H(+) [RHEA:17129]
  Location: Cytoplasm
  Evidence for the pathway: by sequence model
Step 2 of 2: Phosphoribosylformylglycinamidine cyclo-ligase, gene purM (plu2760), UniProt Q7N3F7, EC 6.3.3.1
  2-formamido-N(1)-(5-O-phospho-beta-D-ribosyl)acetamidine + ATP = 5-amino-1-(5-phospho-beta-D-ribosyl)imidazole + ADP + phosphate + H(+) [RHEA:23032]
  Location: Cytoplasm
  Evidence for the pathway: by sequence model

Sub-pathway: 5-amino-1-(5-phospho-D-ribosyl)imidazole-4-carboxamide from 5-amino-1-(5-phospho-D-ribosyl)imidazole-4-carboxylate
Step 1 of 2: Phosphoribosylaminoimidazole-succinocarboxamide synthase, gene purC (plu2744), UniProt Q7N3H3, EC 6.3.2.6
  5-amino-1-(5-phospho-D-ribosyl)imidazole-4-carboxylate + L-aspartate + ATP = (2S)-2-[5-amino-1-(5-phospho-beta-D-ribosyl)imidazole-4-carboxamido]succinate + ADP + phosphate + 2 H(+) [RHEA:22628]
  Evidence for the pathway: by sequence model

Sub-pathway: 5-formamido-1-(5-phospho-D-ribosyl)imidazole-4-carboxamide from 5-amino-1-(5-phospho-D-ribosyl)imidazole-4-carboxamide (10-formyl THF route)
Step 1 of 1: Bifunctional purine biosynthesis protein PurH, gene purH (plu0495), UniProt Q7N954, EC 2.1.2.3, 3.5.4.10
  (6R)-10-formyltetrahydrofolate + 5-amino-1-(5-phospho-beta-D-ribosyl)imidazole-4-carboxamide = 5-formamido-1-(5-phospho-D-ribosyl)imidazole-4-carboxamide + (6S)-5,6,7,8-tetrahydrofolate [RHEA:22192]
  IMP + H2O = 5-formamido-1-(5-phospho-D-ribosyl)imidazole-4-carboxamide [RHEA:18445]
  Evidence for the pathway: by sequence model

Sub-pathway: IMP from 5-formamido-1-(5-phospho-D-ribosyl)imidazole-4-carboxamide
Step 1 of 1: Bifunctional purine biosynthesis protein PurH, gene purH (plu0495), UniProt Q7N954, EC 2.1.2.3, 3.5.4.10
  (6R)-10-formyltetrahydrofolate + 5-amino-1-(5-phospho-beta-D-ribosyl)imidazole-4-carboxamide = 5-formamido-1-(5-phospho-D-ribosyl)imidazole-4-carboxamide + (6S)-5,6,7,8-tetrahydrofolate [RHEA:22192]
  IMP + H2O = 5-formamido-1-(5-phospho-D-ribosyl)imidazole-4-carboxamide [RHEA:18445]
  Evidence for the pathway: by sequence model
